MNXR174540: Mg2+-ATPase

Reaction: H(+) (MNXM1) [side 1] + ADP (MNXM40333) [side 1] + PG(18:2(9Z,12Z)/16:0) (MNXM7975) [side 2] + phosphate (MNXM9) [side 1] = ATP (MNXM3) [side 1] + PG(18:2(9Z,12Z)/16:0) (MNXM7975) [side 1] + H2O (WATER) [side 1]
Mass and charge balanced. Transport between compartments.
Compounds:
- H(+) (MNXM1; mnx:PROTON), H, charge 1, SMILES [H+]
- ADP (MNXM40333; chebi:456216), C10H12N5O10P2, charge -3, SMILES NC1=NC=NC2=C1N=CN2[C@@H]1O[C@H](COP(=O)([O-])OP(=O)([O-])[O-])[C@@H](O)[C@H]1O
- PG(18:2(9Z,12Z)/16:0) (MNXM7975; chebi:89351), C40H75O10P, charge 0, SMILES CCCCC/C=C\C/C=C\CCCCCCCC(=O)OC[C@H](COP(=O)(O)OC[C@@H](O)CO)OC(=O)CCCCCCCCCCCCCCC
- phosphate (MNXM9; chebi:43474), HO4P, charge -2, SMILES [H]OP(=O)([O-])[O-]
- ATP (MNXM3; chebi:30616), C10H12N5O13P3, charge -4, SMILES NC1=NC=NC2=C1N=CN2[C@@H]1O[C@H](COP(=O)([O-])OP(=O)([O-])OP(=O)([O-])[O-])[C@@H](O)[C@H]1O
- H2O (WATER; mnx:WATER), H2O, charge 0, SMILES [H]O[H]
EC numbers: 3.6.3.1 (Transferred entry: 7.6.2.1)

The same reaction in each source database:
- ModelSEED rxn18213 (Mg2+-ATPase; 3.6.3.1-RXN.ce.metaexp.CPD-8086_CPD-8086; ATP phosphohydrolase (phospholipid-flipping); aminophospholipid-transporting ATPase; flippase; phospholipid-translocating ATPase): H2O [inside] + ATP [inside] + 1-(9Z,12Z-octadecadienoyl)-2-hexadecanoyl-sn-glycero-3-phospho-(1'-sn-glycerol) [inside] = ADP [inside] + Phosphate [inside] + H+ [inside] + 1-(9Z,12Z-octadecadienoyl)-2-hexadecanoyl-sn-glycero-3-phospho-(1'-sn-glycerol) [outside]
